Reaction: propanoyl-CoA (MNXM1364266) + Malonyl-acyl-carrierprotein- (MNXM731940) + 2 NADPH (MNXM738702) = CO2 (MNXM13) + 2 NADP(+) (MNXM5) + CoA (MNXM727276) + Fatty Acid (n-C5:0 ACP) (MNXM8603) + H2O (WATER)
Not balanced or not checked.
Compounds:
- propanoyl-CoA (MNXM1364266; chebi:57392), C24H36N7O17P3S, charge -4, SMILES CCC(=O)SCCNC(=O)CCNC(=O)[C@H](O)C(C)(C)COP(=O)([O-])OP(=O)([O-])OC[C@H]1O[C@@H](N2C=NC3=C2N=CN=C3N)[C@H](O)[C@@H]1OP(=O)([O-])[O-]
- Malonyl-acyl-carrierprotein- (MNXM731940; seedM:cpd11492)
- NADPH (MNXM738702; chebi:57783), C21H26N7O17P3, charge -4, SMILES NC(=O)C1=CN([C@@H]2O[C@H](COP(=O)([O-])OP(=O)([O-])OC[C@H]3O[C@@H](N4C=NC5=C4N=CN=C5N)[C@H](OP(=O)([O-])[O-])[C@@H]3O)[C@@H](O)[C@H]2O)C=CC1
- CO2 (MNXM13; chebi:16526), CO2, charge 0, SMILES O=C=O
- NADP(+) (MNXM5; chebi:58349), C21H25N7O17P3, charge -3, SMILES NC(=O)C1=CC=C[N+]([C@@H]2O[C@H](COP(=O)([O-])OP(=O)([O-])OC[C@H]3O[C@@H](N4C=NC5=C4N=CN=C5N)[C@H](OP(=O)([O-])[O-])[C@@H]3O)[C@@H](O)[C@H]2O)=C1
- CoA (MNXM727276; chebi:57287), C21H32N7O16P3S, charge -4, SMILES CC(C)(COP(=O)([O-])OP(=O)([O-])OC[C@H]1O[C@@H](N2C=NC3=C2N=CN=C3N)[C@H](O)[C@@H]1OP(=O)([O-])[O-])[C@@H](O)C(=O)NCCC(=O)NCCS
- Fatty Acid (n-C5:0 ACP) (MNXM8603; seedM:cpd17010)
- H2O (WATER; mnx:WATER), H2O, charge 0, SMILES [H]O[H]

The same reaction in each source database:
- ModelSEED: 2 NADPH + 3 H+ + Propionyl-CoA + Malonyl-acyl-carrierprotein- = H2O + 2 NADP + CoA + CO2 + Fatty Acid (n-C5:0 ACP)

Names: Fatty acid biosynthesis (n-C5:0); C50SN

Source identifiers: ModelSEED rxn13675
MetaNetX MNXR137630
